Reaction: an (R)-2-haloacid + H2O = a halide anion + a (2S)-2-hydroxycarboxylate
Not balanced or not checked.
Compounds:
- an (R)-2-haloacid (MNXM5914; chebi:137406), C2HO2*2, charge -1, SMILES [*]C([*])C(=O)[O-]
- H2O (WATER; mnx:WATER), H2O, charge 0, SMILES [H]O[H]
- a halide anion (MNXM727915; chebi:16042)
- a (2S)-2-hydroxycarboxylate (MNXM732790; chebi:58123), C2H2O3*, charge -1, SMILES [*][C@H](O)C(=O)[O-]

The same reaction in each source database:
- MetaCyc: an (R)-2-halocarboxylate + H2O => an (S)-2-hydroxycarboxylate + a halide anion + H+
- Rhea: an (R)-2-haloacid + H2O = a (2S)-2-hydroxycarboxylate + a halide anion + H(+)

Names: 2-haloacid dehalogenase (configuration-inverting); (R)-2-haloacid dehalogenase
EC numbers: 3.8.1.10 (2-haloacid dehalogenase (configuration-inverting)); 3.8.1.9 ((R)-2-haloacid dehalogenase)
Source identifiers: MetaCyc RXN-6264, Rhea 22188
MetaNetX MNXR151895
